IMP-1002
Type: synthetic organic

Targets:
- Plasmodium falciparum N-myristoyltransferase [NMT] (pEC50 7.5; plasmodium falciparum 3d7; SYBR Green incorporation; PMID 31080074)
- Plasmodium falciparum N-myristoyltransferase (pEC50 7.7; plasmodium falciparum dd2; SYBR Green incorporation; PMID 31080074)